MIATNB (Homo sapiens): relations recorded in Comparative Toxicogenomics Database

MIATNB is affected by acrylamide [PMID 32763439]; benzo[a]pyrene [PMID 30157460]; bisphenol A [PMID 27685785, 31715268]; propanal [PMID 26079696].